Thiosulfate sulfurtransferase YnjE (ynjE, b1757, UniProt P78067)

Organism: Escherichia coli K-12 MG1655
EC: 2.8.1.1
Location: Periplasm (Potential)
General function: Involved in thiosulfate sulfurtransferase activity
Specific function: Thiosulfate + cyanide = sulfite + thiocyanate

Pathways
Cysteine and methionine metabolism (ec00270); Microbial metabolism in diverse environments (ec01120); Sulfur metabolism (ec00920)

Metabolites
3-Mercaptopyruvic acid; Cyanide; Hydrogen cyanide; Hydrogen ion; Pyruvic acid; Sulfite; Thiocyanate; Thiosulfate

Gene Ontology
Function: catalytic activity; sulfurtransferase activity; thiosulfate sulfurtransferase activity; transferase activity; transferase activity, transferring sulfur-containing groups
Process: anion transport; establishment of localization; inorganic anion transport; ion transport; sulfate transport; transport

References
PMID 9097039, PMID 9278503, PMID 19798741, PMID 16738553